Pathway figure: Additional gut microbial metabolites regulate host immunity and metabolism
Paper: Demystifying the manipulation of host immunity, metabolism, and extraintestinal tumors by the gut microbiome. Ziying Zhang, et al. Signal Transduct Target Ther. 2019;4:41. PMC6799818, Fig. 5
Text mining of the figure suggests these Homo sapiens genes: AHR, CTNNB1, WNT3, IL25, IL1B

Caption: Additional gut microbial metabolites regulate host immunity and metabolism. Microbiome-derived succinate can facilitate IGN and upgrade type 2 immunity against parasitic infection. Lactate participates in intestinal wound repair by triggering ISCs in a GPR81-dependent manner. DAT confers resistance against virus infection by amplifying IFN-I signaling. A mixture of 11 rare, commensal-derived bacteria facilitates the development and accumulation of IFNγ+CD8+ T cells to enhance anti-tumor immunity and anti-intracellular pathogen infection. UroA can modulate junction proteins, which directly regulate epithelial permeability. Imidazole propionate obstructs the insulin receptor signaling pathway and results in the onset of insulin resistance following the inhibition of IRS function
